MNXR120512: reaction in the MetaNetX namespace

Reaction: NAD(P) + dimeric 9-hydroxyrubrofusarin-fuscofusarin = NAD(P)H + aurofusarin
Not balanced or not checked.
EC numbers: 1.1.1

The same reaction in each source database:
- MetaCyc RXN-16931: dimeric 9-hydroxyrubrofusarin-fuscofusarin + NAD(P)+ = aurofusarin + NAD(P)H + H+
- ModelSEED rxn42991: NAD-P-OR-NOP + dimeric 9-hydroxyrubrofusarin-fuscofusarin = H+ + NADH-P-OR-NOP + 5-hydroxy-7-(5-hydroxy-8-methoxy-2-methyl-4,6,9-trioxobenzo[g]chromen-7-yl)-8-methoxy-2-methylbenzo[g]chromene-4,6,9-trione
